MNXR174851: ATP phosphohydrolase (disaccharide-importing)

Reaction: neoagarotriose (MNXM19838) [side 1] + H(+) (MNXM1) [side 1] + ADP (MNXM40333) [side 1] + phosphate (MNXM9) [side 1] = neoagarotriose (MNXM19838) [side 2] + ATP (MNXM3) [side 1] + H2O (WATER) [side 1]
Mass and charge balanced. Transport between compartments.
Compounds:
- neoagarotriose (MNXM19838; metacycM:CPD-13435), C18H28O14, charge 0, SMILES OC[C@H]1O[C@@H](O[C@H]2[C@H]3OC[C@@H]2O[C@@H](O)[C@H]3O)[C@H](O)[C@@H](O[C@@H]2O[C@H]3CO[C@@H]([C@@H]2O)[C@@H]3O)[C@H]1O
- H(+) (MNXM1; mnx:PROTON), H, charge 1, SMILES [H+]
- ADP (MNXM40333; chebi:456216), C10H12N5O10P2, charge -3, SMILES NC1=NC=NC2=C1N=CN2[C@@H]1O[C@H](COP(=O)([O-])OP(=O)([O-])[O-])[C@@H](O)[C@H]1O
- phosphate (MNXM9; chebi:43474), HO4P, charge -2, SMILES [H]OP(=O)([O-])[O-]
- ATP (MNXM3; chebi:30616), C10H12N5O13P3, charge -4, SMILES NC1=NC=NC2=C1N=CN2[C@@H]1O[C@H](COP(=O)([O-])OP(=O)([O-])OP(=O)([O-])[O-])[C@@H](O)[C@H]1O
- H2O (WATER; mnx:WATER), H2O, charge 0, SMILES [H]O[H]
EC numbers: 3.6.3.18 (Transferred entry: 7.5.2.2)

The same reaction in each source database:
- ModelSEED rxn18532 (ATP phosphohydrolase (disaccharide-importing); 3.6.3.18-RXN.ce.metaexp.CPD-13435_CPD-13435; oligosaccharide-transporting ATPase): H2O [inside] + ATP [inside] + neoagarotriose [outside] = ADP [inside] + Phosphate [inside] + H+ [inside] + neoagarotriose [inside]
